5alpha-pregnane-3,20-dione (Homo sapiens): relations recorded in HumanCyc
The pairs below are inferred automatically from reactions and complexes. Any citations are for those, not for the pair itself.

5alpha-pregnane-3,20-dione is produced from brexanolone [PMID 11294878, 12416991].